Complex: Condensin I complex
Species: Homo sapiens
Database: CORUM
Synonyms: 13S condensin complex
Functions: mitotic cell cycle; M phase; chromosome; chromosome segregation; chromosome condensation; chromosome organization
Cell line: HeLa cells
Purification: affinity chromatography technology; coimmunoprecipitation
Reference: PMID 11136719

Subunits (5):
- NCAPH (non-SMC condensin I complex subunit H): Condensin complex subunit 2
- NCAPG (non-SMC condensin I complex subunit G): Condensin complex subunit 3
- SMC2 (structural maintenance of chromosomes 2): Structural maintenance of chromosomes protein 2
- NCAPD2 (non-SMC condensin I complex subunit D2): Condensin complex subunit 1
- SMC4 (structural maintenance of chromosomes 4): Structural maintenance of chromosomes protein 4
